Organism: Clostridium perfringens ATCC 13124
Source: RegPrecise 3
Regulator type: RNA regulatory element
Size: 3 genes in 1 operons
Method: comparative genomics reconstruction; positions are relative to the first gene's start codon

Regulated operons:
- infC-rpmI-rplT. Element: TGATGTCAAGAAGAA... at -150 (score 70.1). Genes: infC (CPF_2146): Translation initiation factor 3; rpmI (CPF_2145): LSU ribosomal protein L35p; rplT (CPF_2144): LSU ribosomal protein L20p.

Regulon: L20_leader regulon
Biological process: Ribosome biogenesis
Regulator family: RF00558
Regulog: L20_leader - Clostridiaceae
